A KEGG ortholog group

Pathways:
  Two-component system (map02020)
  Biofilm formation - Pseudomonas aeruginosa (map02025)

Functional classification:
  KEGG Orthology (KO) > Brite Hierarchies > Protein families: signaling and cellular processes > Two-component system
  Enzymes > 3. Hydrolases > 3.1  Acting on ester bonds > 3.1.1  Carboxylic-ester hydrolases > 3.1.1.61  protein-glutamate methylesterase
  Two-component system > CheA family > WspE-WspRF (chemosensory)

The ortholog described above: two-component system, chemotaxis family, response regulator WspF
KEGG ortholog K13491
Symbol: wspF
EC: 3.1.1.61

Genes in model organisms:
  Pseudomonas aeruginosa PAO1: wspF

Cross-references:
  COG: COG2201
  GO: 0008984

References:
  Hickman JW et al. A chemosensory system that regulates biofilm formation through modulation of cyclic diguanylate levels. Proc Natl Acad Sci U S A 102:14422-7 (2005) doi:10.1073/pnas.0507170102
  Guvener ZT and Harwood CS. Subcellular location characteristics of the Pseudomonas aeruginosa GGDEF protein, WspR, indicate that it produces cyclic-di-GMP in response to growth on surfaces. Mol Microbiol 66:1459-73 (2007) doi:10.1111/j.1365-2958.2007.06008.x
  Bantinaki E et al. Adaptive divergence in experimental populations of Pseudomonas fluorescens. III. Mutational origins of wrinkly spreader diversity. Genetics 176:441-53 (2007) doi:10.1534/genetics.106.069906
